MNXR185522: reaction in the MetaNetX namespace

Reaction: alpha-D-glucosamine 6-phosphate (MNXM1104065) [side 1] + Protein-Histidines (MNXM680853) [side 1] = beta-D-glucosamine (MNXM1105684) [side 2] + 2 H(+) (MNXM1) [side 1] + N(pros)-phospho-L-histidine residue (MNXM726468) [side 1]
Mass and charge balanced. Transport between compartments.

The same reaction in each source database:
- ModelSEED rxn44080: GLUM [outside] + PTSH-PHOSPHORYLATED [inside] = D-Glucosamine phosphate [inside] + Protein-Histidines [inside]
